HOXC13
Organism: Homo sapiens
Identifier: P31276
Protein name: Homeobox protein Hox-C13

Regulation collected from pathway and interaction resources:
1. ESR1 (Estrogen receptor) induces transcription of HOXC13 [ExTRI, NTNU.Curated; PMID 19922474]
2. ESR2 (Estrogen receptor beta) induces transcription of HOXC13 [ExTRI, NTNU.Curated; PMID 19922474]
3. EZH2 (Histone-lysine N-methyltransferase EZH2) induces transcription of HOXC13 [IntAct; PMID 25417162]
4. KDM6A (Lysine-specific demethylase 6A) induces transcription of HOXC13 [SIGNOR; PMID 24561908]

Intercellular roles and location: intracellular